Itaconate <=> 2-Hydroxyparaconate
KEGG reaction R11750

## Equation
Itaconate <=> 2-Hydroxyparaconate

## Compounds
  Itaconate (C00490, C5H6O4)
  2-Hydroxyparaconate (C21632, C5H6O5)

## Pathways
  C5-Branched dibasic acid metabolism (map00660)
  Metabolic pathways (map01100)

## Orthologs
  itaconate hydroxylase (CYP3, K22005)

## Comment
  cytochrome P450 monooxygenase
